SELENOO (Homo sapiens): relations recorded in Comparative Toxicogenomics Database

SELENOO is affected by 2-methylcholine [PMID 21179406]; 4-(N-nitrosomethylamino)-1-(3-pyridyl)butan-1-one [PMID 19038236]; aflatoxin B1 [PMID 20106945, 27153756]; all-trans-retinoic acid [PMID 23724009]; aristolochic acid A [PMID 33212167]; benzo[a]pyrene [PMID 20106945, 32234424]; bisphenol A [PMID 31601247]; cisplatin [PMID 27392435]; cyclosporin A [PMID 20106945]; methyl methanesulfonate [PMID 23649840]; methylmercury chloride [PMID 23179753]; perfluorononanoic acid [PMID 32588087]; quercetin [PMID 21632981]; valproic acid [PMID 29154799].